A compound

## Properties
* Formula: C15H21Br2ClO3
* Exact mass: 441.9546
* Mol weight: 444.58

The compound described above: Prepacifenol epoxide
KEGG compound C17127

## Cross-references
* CAS: 55304-01-3
* PubChem: 135626086
* KNApSAcK: C00021633
